Type: protein
Organism: Homo sapiens

Targets:
[this protein] up-regulates the quantity of OXT (indirect). PMID 35045339
[this protein] up-regulates TACR2 by binding. PMID 8925404

Regulator: TAC1
Identifier: P20366
Protein name: Protachykinin-1